GDNF signalling
Organism: Mus musculus
Source: CellChatDB v2

Ligand -> receptor pairs (+ joins subunits):
1. Gdnf -> Gfra1+Ret (secreted signaling; PMID 11544105)
2. Nrtn -> Gfra2+Ret (secreted signaling; PMID 11544105)
3. Artn -> Gfra3+Ret (secreted signaling; PMID 11544105)
4. Pspn -> Gfra4+Ret (secreted signaling; PMID 11544105)
5. Artn -> Gfra1+Ret (secreted signaling; PMID 11544105)

Ligand-side genes: Artn (Artemin); Gdnf (Glial cell line-derived neurotrophic factor); Nrtn (Neurturin); Pspn (Persephin)
Receptor genes: Gfra1 (GDNF family receptor alpha-1); Gfra2 (GDNF family receptor alpha-2); Gfra3 (GDNF family receptor alpha-3); Gfra4 (GDNF family receptor alpha-4); Ret (Proto-oncogene tyrosine-protein kinase receptor Ret)